Candidate Homo sapiens genes, from OCR of the figure and alias matching: PFKFB3, F2, APC, CDH1, PDK4

Caption: In neurons after entering the cell via glucose transporter 3 (GLUT3), glucose is phosphorylated by hexokinase (HK) to glucose‐6‐phosphate (G6P), which is subsequently routed in the glycolytic pathway and the pentose phosphate pathway (PPP). The end product of glycolysis is pyruvate that enters the mitochondria where it is metabolized through the tricarboxylic acid (TCA) cycle and oxidative phosphorylation in the electron transport chain (ETC.), generating adenosine‐5′‐triphosphate (ATP) and carbon dioxide (CO2) while consuming oxygen (O2). Pyruvate can also be generated from lactate dehydrogenase 1 (LDH1)‐dependent conversion of lactate. In the PPP, G6P is converted to 6‐phosphogluconate (6PG) that is transformed in ribulose‐5‐phosphate (R5P), with the concomitant production of reduced nicotinamide adenine dinucleotide phosphate (NADPH). NADPH is utilized to regenerate oxidized antioxidants such as glutathione (GSH) and thioredoxin. Neurons are not able to store glucose in the form of glycogen due to constitutive degradation of glycogen synthase (GS) via glycogen synthase kinase 3 (GSK3) phosphorylation, and subsequent ubiquitin‐dependent proteasomal digestion mediated by the malin–laforin complex. In astrocytes, glucose is imported trough glucose transporter 1 (GLUT1) and preferentially stored as glycogen, or metabolized via glycolysis. The pyruvate generated is converted to lactate thanks to the expression of lactate dehydrogenase 5 (LDH5), and pyruvate dehydrogenase kinase 4 (PDK4)‐dependent inhibition of pyruvate dehydrogenase (PDH). The presence of 6‐phosphofructo‐2‐kinase/fructose‐2,6‐bisphosphatase 3 (Pfkfb3) allows astrocytes to generate fructose‐2,6‐bisphosphate (F2,6P) that acts as an allosteric modulator of PKF1 boosting glycolysis. Abbreviations are as follows: F6P, fructose‐6‐phosphate; PKF1, phosphofructokinase 1; F1,6P, fructose‐1,6‐diphosphate; G3P, glyceraldehyde‐3‐phosphate; Mit, mitochondrion; PEP, phosphoenolpyruvate; PKM1, pyruvate kinase M1; PKM2, pyruvate kinase M2; G1P, glucose‐1‐phosphate; GP, glycogen phosphorylase; APC/C‐Cdh1, anaphase‐promoting complex C/cytosome‐Cdh1; MCT, monocarboxylic acid transporter.
Paper: Brain metabolism in health, aging, and neurodegeneration. Simonetta Camandola, et al. EMBO J. 2017 Jun 1;36(11):1474-1492. PMC5452017, F2
Pathway figure: Brain metabolism in health, aging, and neurodegeneration
